MNXR145425: Lycopene cyclase (gamma-carotene producing)

Reaction: gamma-carotene = Lycopene
Not balanced or not checked.
Compounds:
- gamma-carotene (MNXM1048; chebi:27740), C40H56, charge 0, SMILES CC(C)=CCC/C(C)=C/C=C/C(C)=C/C=C/C(C)=C/C=C/C=C(C)/C=C/C=C(C)/C=C/C1=C(C)CCCC1(C)C
- Lycopene (MNXM736242; biggM:lycop)
EC numbers: 5.5.1.19 (lycopene beta-cyclase)

The same reaction in each source database:
- BiGG LCYG (Lycopene cyclase (gamma-carotene producing)): Gamma-Carotene = Lycopene
- BiGG LYCOPC (Lycopene cyclase): Gamma-Carotene = Lycopene
